# Paqr4, progestin and adipoQ receptor family member IV (Mus musculus)

Lipid-related gene in the LIPID MAPS Proteome Database (LMP004672). Gene ID 76498. UniProt Q9JJE4.

Synonyms: 1500004C10Rik
Alternate names: progestin and adipoQ receptor family member 4
Map Location: 17 A3.3 17
Similarity: Belongs to the ADIPOR family. {ECO:0000305}.
Subcellular Location: Membrane {ECO:0000305}; Multi-pass membrane protein {ECO:0000305}.
GO function: receptor activity (IBA)
GO component: integral component of membrane (IEA)
Domains: AdipoR/Haemolysin-III-related